A biochemical reaction

## Equation
ATP + L-Serine + tRNA(Ser) <=> AMP + Diphosphate + L-Seryl-tRNA(Ser)

## Compounds
ATP (C00002, C10H16N5O13P3)
Diphosphate (C00013, H4P2O7)
AMP (C00020, C10H14N5O7P)
L-Serine (C00065, C3H7NO3)
tRNA(Ser) (C01650)
L-Seryl-tRNA(Ser) (C02553, C13H22NO12PR2(C5H8O6PR)n)

## Substrate-product pairs
tRNA(Ser) / L-Seryl-tRNA(Ser) (RC00055)
L-Serine / L-Seryl-tRNA(Ser) (RC00523)

## Pathways
Aminoacyl-tRNA biosynthesis (map00970)

This reaction is L-serine:tRNA(Ser) ligase (AMP-forming).
KEGG reaction R03662

## Enzymes
serine---tRNA ligase (EC 6.1.1.11)

## Orthologs
seryl-tRNA synthetase (SARS, serS, K01875): human SARS2, SARS1; budding yeast SES1, DIA4; Arabidopsis SRS, AT5G27470; E. coli serS

## Cross-references
RHEA: 12295
